Molecular and Metabolic Mechanism of Low-Intensity Pulsed Ultrasound Improving Muscle Atrophy in Hindlimb Unloading Rats
Molecular and Metabolic Mechanism of Low-Intensity Pulsed Ultrasound Improving Muscle Atrophy in Hindlimb Unloading Rats. Lijun Sun, et al. Int J Mol Sci. 2021 Nov;22(22):12112. PMC8625684, F8

(A) Differential metabolic pathways between NC and UL groups. The color (light to dark) of the point represents the p value (Y-axis), and the size of the point represents the metabolic pathway impact (X-axis). (A(a)): phenylalanine, tyrosine and tryptophan biosynthesis; (A(b)): alanine, aspartate and glutamate metabolism; (A(c)): glycine, serine and threonine metabolism. * p < 0.05 vs. NC group, ** p < 0.01 vs. NC group.
